Possible Homo sapiens genes, matched automatically to the figure's text: ASAH1, MTOR, RPTOR, ALPP, ATHS, SLPI, CCL27, ATRNL1, PDLIM3, NAT10, ASRGL1

Caption: Proposed model of GlcSph‐mediated lysosomal dysfunction in nGD neurons. Mutant GCase causes the accumulation of GlcCer, which is converted to GlcSph via an alternate metabolic pathway by acid ceramidase (ASAH1) in the lysosome. The excess GlcSph, which is water‐soluble, exits the lysosome into the cytoplasm and activates the mTOR complex 1 (mTORC1) leading to lysosomal depletion and autophagy block. Inhibitors of GlcCer synthase, ASAH1, and mTOR are able to suppress mTOR hyperactivation and rescue the ALP in mutant neurons. ALP, autophagy lysosomal pathway; GCase, β‐glucocerebrosidase; GlcCer, glucosylceramide; GlcSph, glucosylsphingosine; mTOR, mammalian target of rapamycin; nGD, neuronopathic Gaucher disease
Paper: Elevated glucosylsphingosine in Gaucher disease induced pluripotent stem cell neurons deregulates lysosomal compartment through mammalian target of rapamycin complex 1. Manasa P. Srikanth, et al. Stem Cells Transl Med. 2021 Jul;10(7):1081-1094. PMC8235124, F7
Pathway figure: Elevated glucosylsphingosine in Gaucher disease induced pluripotent stem cell neurons deregulates lysosomal compartment through mammalian target of rapamycin complex 1
